thio-molybdenum cofactor biosynthesis

Organism: Homo sapiens
Source: HumanCyc (Pathway Commons 12) PWY-5963

Steps:

1. molybdenum cofactor + L-cysteine + 2 H+ → thio-molybdenum cofactor + L-alanine + H2O
cys + molybdenum cofactor + 2 H+ -> ala + H2O + thio-molybdenum cofactor
Location: cytosol
Catalyst: HMCS (MOCOS) (EC 2.8.1.9)
Where:
  thio-molybdenum cofactor = Mo(=O)(=S)-molybdopterin cofactor

Members (1): MOCOS